tRNA (guanine(9)-N(1))-methyltransferase
Rhea reaction RHEA:43156

Enzyme classification: EC 2.1.1.221, tRNA (guanine(9)-N(1))-methyltransferase
Equation: guanosine(9) in tRNA + S-adenosyl-L-methionine = N(1)-methylguanosine(9) in tRNA + S-adenosyl-L-homocysteine + H(+)
Left side:
- guanosine(9) in tRNA: GENERIC:10367; reactive part GMP residue (CHEBI:74269, position 9)
- S-adenosyl-L-methionine [S-adenosyl-L-methionine zwitterion]: CHEBI:59789; formula C15H23N6O5S, charge 1; SMILES C[S+](CC[C@H]([NH3+])C(=O)[O-])C[C@H]1O[C@@H](n2cnc3c(N)ncnc32)[C@H](O)[C@@H]1O
Right side:
- N(1)-methylguanosine(9) in tRNA: GENERIC:10368; reactive part N(1)-methylguanosine residue (CHEBI:73542, position 9)
- S-adenosyl-L-homocysteine [S-adenosyl-L-homocysteine zwitterion]: CHEBI:57856; formula C14H20N6O5S, charge 0; SMILES Nc1ncnc2c1ncn2[C@@H]1O[C@H](CSCC[C@H]([NH3+])C(=O)[O-])[C@@H](O)[C@H]1O
- H(+) [hydron]: CHEBI:15378; formula H, charge 1; SMILES [H+]
Reaction SMILES (left to right): *O[C@H]1[C@@H](O)[C@H](N2C=NC3=C2N=C(N)NC3=O)O[C@@H]1COP(*)(=O)[O-].C[S+](CC[C@H]([NH3+])C(=O)[O-])C[C@H]1O[C@@H](N2C=NC3=C2N=CN=C3N)[C@H](O)[C@@H]1O>>*O[C@H]1[C@@H](O)[C@H](N2C=NC3=C2N=C(N)N(C)C3=O)O[C@@H]1COP(*)(=O)[O-].NC1=NC=NC2=C1N=CN2[C@@H]1O[C@H](CSCC[C@H]([NH3+])C(=O)[O-])[C@@H](O)[C@H]1O.[H+]
Status: approved, chemically balanced.
Gene Ontology function: GO:0052905 tRNA (guanosine(9)-N1)-methyltransferase activity
Cross-references: MetaCyc RXN-12459

Enzymes curated in Swiss-Prot (30 proteins, 21 organisms):
- Drosophila melanogaster (Fruit fly): Trmt10A, tRNA (guanine(9)-N(1))-methyltransferase Trmt10A (Q9VR56; experimental; PMID:38155219)
- Homo sapiens (Human): TRMT10B, tRNA methyltransferase 10 homolog B (Q6PF06; experimental; PMID:23042678); TRMT10C, tRNA methyltransferase 10 homolog C (Q7L0Y3; experimental; PMID:23042678); TRMT10A, tRNA methyltransferase 10 homolog A (Q8TBZ6; experimental; PMID:23042678, PMID:25053765)
- Saccharomyces cerevisiae (strain ATCC 204508 / S288c) (Baker's yeast): TRM10, tRNA (guanine(9)-N1)-methyltransferase (Q12400; experimental; PMID:12702816, PMID:23793893)
- Schizosaccharomyces pombe (strain 972 / ATCC 24843) (Fission yeast): trm10, tRNA (guanine(9)-N1)-methyltransferase (O14214; experimental; PMID:24081582)
- Thermococcus kodakarensis (strain ATCC BAA-918 / JCM 12380 / KOD1) (Pyrococcus kodakaraensis (strain KOD1)): TK0422, tRNA (guanine(9)-/adenine(9)-N1)-methyltransferase (Q5JD38; experimental; PMID:20525789)
- Aspergillus fumigatus (strain ATCC MYA-4609 / CBS 101355 / FGSC A1100 / Af293) (Neosartorya fumigata): trm10, tRNA (guanine(9)-N1)-methyltransferase (Q4WXA1; by similarity)
- Aspergillus nidulans (strain FGSC A4 / ATCC 38163 / CBS 112.46 / NRRL 194 / M139) (Emericella nidulans): trm10, tRNA (guanine(9)-N1)-methyltransferase (Q5B8X0; by similarity)
- Bos taurus (Bovine): TRMT10B, tRNA methyltransferase 10 homolog B (Q08DP1; by similarity); TRMT10C, tRNA methyltransferase 10 homolog C (Q2KI45; by similarity); TRMT10A, tRNA methyltransferase 10 homolog A (Q3MHI8; by similarity)
- Candida albicans (strain SC5314 / ATCC MYA-2876) (Yeast): TRM10, tRNA (guanine(9)-N1)-methyltransferase (Q59Q39; by similarity)
- Candida glabrata (strain ATCC 2001 / BCRC 20586 / JCM 3761 / NBRC 0622 / NRRL Y-65 / CBS 138) (Yeast) (Nakaseomyces glabratus): TRM10, tRNA (guanine(9)-N1)-methyltransferase (Q6FQB2; by similarity)
- Cryptococcus deneoformans (strain B-3501A) (Cryptococcus neoformans var. neoformans serotype D): TRM10, tRNA (guanine(9)-N1)-methyltransferase (P0CS11; by similarity)
- Cryptococcus deneoformans (strain JEC21 / ATCC MYA-565) (Cryptococcus neoformans var. neoformans serotype D): TRM10, tRNA (guanine(9)-N1)-methyltransferase (P0CS10; by similarity)
- Danio rerio (Zebrafish) (Brachydanio rerio): trmt10b, tRNA methyltransferase 10 homolog B (Q08BM0; by similarity)
- Debaryomyces hansenii (strain ATCC 36239 / CBS 767 / BCRC 21394 / JCM 1990 / NBRC 0083 / IGC 2968) (Yeast) (Torulaspora hansenii): TRM10, tRNA (guanine(9)-N1)-methyltransferase (Q6BWG3; by similarity)
- Eremothecium gossypii (strain ATCC 10895 / CBS 109.51 / FGSC 9923 / NRRL Y-1056) (Yeast) (Ashbya gossypii): TRM10, tRNA (guanine(9)-N1)-methyltransferase (Q75A17; by similarity)
- Gibberella zeae (strain ATCC MYA-4620 / CBS 123657 / FGSC 9075 / NRRL 31084 / PH-1) (Wheat head blight fungus) (Fusarium graminearum): TRM10, tRNA (guanine(9)-N1)-methyltransferase (Q4I8X0; by similarity)
- Kluyveromyces lactis (strain ATCC 8585 / CBS 2359 / DSM 70799 / NBRC 1267 / NRRL Y-1140 / WM37) (Yeast) (Candida sphaerica): TRM10, tRNA (guanine(9)-N1)-methyltransferase (Q6CUM6; by similarity)
- Mus musculus (Mouse): Trmt10c, tRNA methyltransferase 10 homolog C (Q3UFY8; by similarity); Trmt10a, tRNA methyltransferase 10 homolog A (Q8C1Z8; by similarity); Trmt10b, tRNA methyltransferase 10 homolog B (Q9D075; by similarity)
- Rattus norvegicus (Rat): Trmt10a, tRNA methyltransferase 10 homolog A (Q4KLI2; by similarity); Trmt10b, tRNA methyltransferase 10 homolog B (Q5RJK3; by similarity); Trmt10c, tRNA methyltransferase 10 homolog C (Q5U2R4; by similarity)
- Xenopus tropicalis (Western clawed frog) (Silurana tropicalis): trmt10c, tRNA methyltransferase 10 homolog C (A4IHS0; by similarity); trmt10a, tRNA methyltransferase 10 homolog A (Q66JJ4; by similarity)
- Yarrowia lipolytica (strain CLIB 122 / E 150) (Yeast) (Candida lipolytica): TRM10, tRNA (guanine(9)-N1)-methyltransferase (Q6C1W9; by similarity)

Literature: PMID:12702816, PMID:20525789
